Organization of the endosomal pathway
Lipid Sorting and Multivesicular Endosome Biogenesis. Christin Bissig, et al. Cold Spring Harb Perspect Biol. 2013 Oct;5(10):a016816. PMC3783046, F1

Organization of the endosomal pathway. In mammalian cells but perhaps not in yeast, the endocytic pathway can be divided into two functional territories, recycling/reutilization vs. degradation, which are linked by membrane transport. The plasma membrane and early endosomal elements belong to the recycling/reutilization territory through which large amounts of fluid or membrane are trafficked, ∼30% of the cell volume and the surface area of the plasma membrane per hour (; ; ), or perhaps more (). In early endosomes, cargo is sorted for recycling/reutilization or degradation. In the latter case, transport to late endosomes occurs via endosomal carrier vesicles/multivesicular bodies (ECVs/MVBs), where RAB5-to-RAB7 conversion may occur (). This transport step ensures that recycling and degradation pathways remain well segregated. Importantly, the reutilization/recycling and degradation compartments not only fulfill distinct functions but also show different protein and lipid compositions. Regulatory short-lived phosphoinositides mediate dynamics of endosomal elements in the reutilization/recycling pathway. Less is known about the role of regulatory phosphoinositides at late stages of the degradation pathway, where degradation-resistant LBPA (lysobisphosphatidic acid) membranes may mediate intraendosomal dynamics and cholesterol export. Importantly, the endosomal pathway also serves as an input or output for other membrane trafficking pathways, as indicated.
